# Aurachin D
KEGG compound C10641

Properties
  Formula: C25H33NO
  Exact mass: 363.2562
  Mol weight: 363.53

Reactions
  2-Methylquinolin-4-ol + trans,trans-Farnesyl diphosphate <=> Aurachin D + Diphosphate (R12050, EC 2.5.1.-)
  Aurachin D + NADPH + H+ + Oxygen <=> Aurachin C + NADP+ + H2O (R12051, EC 1.14.13.-)

Pathways
  Biosynthesis of various antibiotics (map00998)
  Metabolic pathways (map01100)
  Biosynthesis of secondary metabolites (map01110)

Modules
  Aurachin biosynthesis, anthranilate => aurachin A (M00848)

Classification
  Phytochemical compounds > Alkaloids > Alkaloids derived from tryptophan and anthranilic acid > Quinoline alkaloids
  Secondary metabolites in pathway maps [br08011.html] > Biosynthetic pathways and modules of secondary metabolites

Cross-references
  CAS: 108354-13-8
  PubChem: 12824
  KNApSAcK: C00002135
  NIKKAJI: J81.896H
